(R)-Norcoclaurine
KEGG compound C06347
Also called: 6,7-Dihydroxy-(1R)-[(4-hydroxyphenyl)methyl]-1,2,3,4-tetrahydroisoquinoline; (+)-Demethylcoclaurine

## Properties
* Formula: C16H17NO3
* Exact mass: 271.1208
* Mol weight: 271.31

## Cross-references
* CAS: 106032-53-5
* PubChem: 8583
* ChEBI: 27751
* KNApSAcK: C00001846 C00049556
* NIKKAJI: J444.133H
